microRNA: hsa-miR-580-5p
Species: Homo sapiens
Database: miRTarBase
Content: experimentally tested microRNA to target interactions; genes are those of the organism named

Weak evidence from HITS-CLIP, PMID 19536157 (7):
TRUB2, TGFBI, KCTD6, ZSCAN16, TXNDC12, TOPAZ1, SPTSSA

Weak evidence from HITS-CLIP, PMID 23313552 (5):
BCAR1, DNAL1, MMGT1, PRKAR1A, SMNDC1

Weak evidence from HITS-CLIP, PMID 23824327 (5):
ABCB5, EHD4, GTF2I, PAK4, TMEM33

Weak evidence from HITS-CLIP, PMID 27418678 (3):
- ACTC1 (actin alpha cardiac muscle 1)
- TNR (tenascin R)
- DHX33 (DEAH-box helicase 33)

Weak evidence from PAR-CLIP, HITS-CLIP, PMID 21572407 (1):
ACSL4

Weak evidence from PAR-CLIP, PMID 20371350 (10):
- AAK1 (AP2 associated kinase 1)
- ARHGEF7 (Rho guanine nucleotide exchange factor 7)
- BMI1 (BMI1 proto-oncogene, polycomb ring finger)
- COMMD3-BMI1 (COMMD3-BMI1 readthrough)
- DDX21 (DExD-box helicase 21)
- NHS (NHS actin remodeling regulator)
- QRFPR (pyroglutamylated RFamide peptide receptor)
- RNF44 (ring finger protein 44)
- SON (SON DNA and RNA binding protein)
- ZNF181 (zinc finger protein 181)

Weak evidence from PAR-CLIP, PMID 21572407 (11):
CDC23 CDK17 CRK EIF1AX FAM53C FANCM GJD3 PHLPP2 PRELID1 TNFAIP3 ZBTB43

Weak evidence from PAR-CLIP, PMID 22012620 (10):
- GPR176 (G protein-coupled receptor 176)
- IFRD1 (interferon related developmental regulator 1)
- INIP (INTS3 and NABP interacting protein)
- INSL4 (insulin like 4)
- LRCH2 (leucine rich repeats and calponin homology domain containing 2)
- NAV1 (neuron navigator 1)
- RBM22 (RNA binding motif protein 22)
- RNASEH1 (ribonuclease H1)
- TOMM20 (translocase of outer mitochondrial membrane 20)
- ZFP69B (ZFP69 zinc finger protein B)

Weak evidence from PAR-CLIP, PMID 22100165 (3):
- CCDC6 (coiled-coil domain containing 6)
- NEU3 (neuraminidase 3)
- SIX1 (SIX homeobox 1)

Weak evidence from PAR-CLIP, PMID 22291592 (4):
ASB7, SNX5, TAOK1, UBXN4

Weak evidence from PAR-CLIP, PMID 23446348 (11):
CASP10, LRP6, KAT6A, GRPEL2, HNRNPF, PLRG1, CACNG7, MED12L, ZFAND6, BCAS2, PPIG

Weak evidence from PAR-CLIP, PMID 23592263 (7):
- CBS (cystathionine beta-synthase)
- LYSMD3 (LysM domain containing 3)
- NFAT5 (nuclear factor of activated T cells 5)
- POGZ (pogo transposable element derived with ZNF domain)
- RIMOC1 (RAB7A interacting MON1-CCZ1 complex subunit 1)
- SACK1C (scaffolding CK1 anchoring protein C)
- ZFYVE9 (zinc finger FYVE-type containing 9)

Weak evidence from PAR-CLIP, PMID 24398324 (7):
- CASTOR2 (cytosolic arginine sensor for mTORC1 subunit 2)
- EPHB4 (EPH receptor B4)
- GNG12 (G protein subunit gamma 12)
- HSPE1-MOB4 (HSPE1-MOB4 readthrough)
- MOB4 (MOB family member 4, phocein)
- SPPL2A (signal peptide peptidase like 2A)
- ZNF442 (zinc finger protein 442)

Weak evidence from PAR-CLIP, PMID 26701625 (4):
- CRY2 (cryptochrome circadian regulator 2)
- TMEM167A (transmembrane protein 167A)
- ZNF319 (zinc finger protein 319)
- ZNF609 (zinc finger protein 609)

Weak evidence from PAR-CLIP, PMID 27292025 (1):
PURA
